Type: complex
Organism: Homo sapiens

Curated causal relations that act on it:
ERC1 (ELKS/Rab6-interacting/CAST family member 1) up-regulates [this complex] by binding.
  Evidence (PMID 15218148; Homo sapiens): Elks likely functions by recruiting ikappabalpha to the ikk complex and thus serves a regulatory function for ikk activation.

RIPK1 (Receptor-interacting serine/threonine-protein kinase 1) up-regulates the activity of [this complex] by binding.
  Evidence (PMID 10795740; Mus musculus, fibroblast): We found that TNF-R1-mediated IKK activation requires both RIP and TRAF2 proteins. Although TRAF2 or RIP can be independently recruited to the TNF-R1 complex, neither one of them alone is capable of transducing the TNF signal that leads to IKK activation

AKT (protein family: AKT1, AKT2, AKT3) up-regulates [this complex] by phosphorylation.
  Evidence (PMID 19609947; Homo sapiens, thymoma cell): Although there are likely to be multiple levels of crosstalk between the pi3k-akt and nf-kb pathways, one mechanism has been attributed to direct phosphorylation of the amino acid residue t23 on ikb kinase alfa (ikkalfa) by akt, thereby leading to activation of this kinase upstream of nf-kb akt mediates ikkalpha phosphorylation at threonine 23 akt transiently associates in vivo with ikk and induces ikk activation. Akt mediates ikkalfa phosphorylation at threonine 23.Akt phosphorylates ikkalpha on t23, and this phosphorylation event is a prerequisite for the phosphorylation of p65 at s534 by ikkalpha and beta

AKT1 (RAC-alpha serine/threonine-protein kinase) up-regulates [this complex] by phosphorylation.
  Evidence (PMID 19609947; Homo sapiens, thymoma cell): Although there are likely to be multiple levels of crosstalk between the pi3k-akt and nf-kb pathways, one mechanism has been attributed to direct phosphorylation of the amino acid residue t23 on ikb kinase alfa (ikkalfa) by akt, thereby leading to activation of this kinase upstream of nf-kb akt mediates ikkalpha phosphorylation at threonine 23 akt transiently associates in vivo with ikk and induces ikk activation. Akt mediates ikkalfa phosphorylation at threonine 23.Akt phosphorylates ikkalpha on t23, and this phosphorylation event is a prerequisite for the phosphorylation of p65 at s534 by ikkalpha and beta

AKT2 (RAC-beta serine/threonine-protein kinase) up-regulates [this complex] by phosphorylation.
  Evidence (PMID 19609947; Homo sapiens, thymoma cell): Although there are likely to be multiple levels of crosstalk between the pi3k-akt and nf-kb pathways, one mechanism has been attributed to direct phosphorylation of the amino acid residue t23 on ikb kinase alfa (ikkalfa) by akt, thereby leading to activation of this kinase upstream of nf-kb akt mediates ikkalpha phosphorylation at threonine 23 akt transiently associates in vivo with ikk and induces ikk activation. Akt mediates ikkalfa phosphorylation at threonine 23.Akt phosphorylates ikkalpha on t23, and this phosphorylation event is a prerequisite for the phosphorylation of p65 at s534 by ikkalpha and beta

AKT3 (RAC-gamma serine/threonine-protein kinase) up-regulates [this complex] by phosphorylation.
  Evidence (PMID 19609947; Homo sapiens, thymoma cell): Although there are likely to be multiple levels of crosstalk between the pi3k-akt and nf-kb pathways, one mechanism has been attributed to direct phosphorylation of the amino acid residue t23 on ikb kinase alfa (ikkalfa) by akt, thereby leading to activation of this kinase upstream of nf-kb akt mediates ikkalpha phosphorylation at threonine 23 akt transiently associates in vivo with ikk and induces ikk activation. Akt mediates ikkalfa phosphorylation at threonine 23.Akt phosphorylates ikkalpha on t23, and this phosphorylation event is a prerequisite for the phosphorylation of p65 at s534 by ikkalpha and beta

MAP3K14 (Mitogen-activated protein kinase kinase kinase 14) up-regulates [this complex] by phosphorylation.
  Evidence (PMID 9520446; Homo sapiens): Nf-kappab-inducing kinase activates ikk-alpha by phosphorylation of ser-176.Nik preferentially phosphorylates ikk-alpha over ikk-beta, leading to the activation of ikk-alpha kinase activity; the accumulated nik phosphorylates ikkalfa.

MAP3K7 (Mitogen-activated protein kinase kinase kinase 7) up-regulates the activity of [this complex] by phosphorylation.
  Evidence (PMID 21232017; Homo sapiens): Tak1 become activated and then phosphorilates and activates ikk2 whic in turn now phosphorylates ikba, marking it for k48-ubiquitination and proteasomal degradation.
  Evidence (PMID 21133840; Homo sapiens): RIP-1 recruitment of MEKK-3 and transforming growth factor-beta (TGFbeta)-activated kinase (TAK1) subsequently activates the IKK (inhibitor of κB kinase) complex

MAP3K7 (Mitogen-activated protein kinase kinase kinase 7) up-regulates [this complex] by phosphorylation.
  Evidence (PMID 11460167; Homo sapiens): Tak1 kinase complex phosphorylates and activates ikk in a manner that depends on traf6 and ubc13-uev1a

PRKAA2 (5'-AMP-activated protein kinase catalytic subunit alpha-2) up-regulates [this complex] by phosphorylation.
  Evidence (PMID 21673972; Homo sapiens, monocyte): These results demonstrate that the ikk is a direct substrate of ampk_2 and that its phosphorylation on ser177 and ser181no initiates the activation of the ampk_2 in endothelial cells which in turn phosphorylates and activates the _-subunit of the ikk. The latter also induces a higher rate of ikk auto-inactivation and thus attenuates the activation of nf_b and the expression of inflammatory genes

SRC (Proto-oncogene tyrosine-protein kinase Src) up-regulates [this complex] by phosphorylation.
  Evidence (PMID 12645577; Homo sapiens): These results indicate that c-src can associate with ikkbeta and phosphorylate its tyrosine residues after tnf-alfa or tpa stimulation.
  Evidence (PMID 12707358; Homo sapiens): These results indicate that c-src can associate with ikkbeta and phosphorylate its tyrosine residues after tnf-alfa or tpa stimulation.

EBNA1 (Epstein-Barr nuclear antigen 1, Human herpesvirus 4 strain B95-8) down-regulates the activity of [this complex] (indirect).
  Evidence (PMID 29659505; Homo sapiens): EBNA1 has been reported to block p65 activation by inhibiting IKKα/β through an unknown mechanism, we suggest that, in NPC, NF-κB signaling and EBNA1 may form a regulatory loop which supports EBV latent gene expression, while also limiting NF-κB activity

M (Membrane protein, Severe acute respiratory syndrome-related coronavirus) down-regulates the activity of [this complex] by binding.
  Evidence (PMID 17705188; Chlorocebus aethiops): Together, these results indicate that SARS-CoV M suppresses NF-kappaB activity probably through a direct interaction with IKKbeta, resulting in lower Cox-2 expression.

MTURN (Maturin) down-regulates the activity of [this complex] by binding.
  Evidence (PMID 28704656; Mus musculus, MEF cell): Here we report that viral infection induced upregulation of INKIT, an inhibitor for NF-κB and IRF3 that restricted innate antiviral responses by blocking phosphorylation of p65 and IRF3. Viral infection induced IKK-mediated phosphorylation of INKIT at Ser58, resulting in its dissociation from the IKKs. INKIT is associated with IKKα/β and TBK1/IKKɛ and inhibits the recruitment and phosphorylation of p65 and IRF3, respectively. IKKα and TBK1 phosphorylate INKIT at Ser58, which results in disassociation of INKIT from IKKα or TBK1 and thereby allows for the subsequent recruitment and phosphorylation of p65 and IRF3

RUNX1 (Runt-related transcription factor 1) down-regulates the activity of [this complex] by binding.
  Evidence (PMID 22021368; Homo sapiens): We found that AML1 inhibits NF-κB signaling through interaction with IκB kinase complex in the cytoplasm. Remarkably, AML1 mutants found in myeloid tumors lack the ability to inhibit NF-κB signaling, and human cases with AML1-related leukemia exhibits distinctly activated NF-κB signaling

[this complex] (complex: IKBKB, CHUK, IKBKG) down-regulates [this complex] by phosphorylation.
  Evidence (PMID 10195894; Homo sapiens): Once activated, ikkbeta autophosphorylated at a carboxyl-terminal serine cluster. Such phosphorylation decreased ikk activity and may prevent prolonged activation of the inflammatory response

CHUK (Inhibitor of nuclear factor kappa-B kinase subunit alpha) is a component of [this complex].
  Evidence (PMID 20300203; Homo sapiens): The kinase(s) responsible for the phosphorylation of the ikb inhibitors remained elusive for many years, until the biochemical purification of a cytoplasmic high-molecular weight complex migrating around 700900 kda and containing two related catalytic subunits, ikkalfa and ikkbeta.

IKBKB (Inhibitor of nuclear factor kappa-B kinase subunit beta) is a component of [this complex].
  Evidence (PMID 20300203; Homo sapiens): The kinase(s) responsible for the phosphorylation of the ikb inhibitors remained elusive for many years, until the biochemical purification of a cytoplasmic high-molecular weight complex migrating around 700900 kda and containing two related catalytic subunits, ikkalfa and ikkbeta.

IKBKG (NF-kappa-B essential modulator) is a component of [this complex]; acting in [this complex]; target in [this complex].
  Evidence (PMID 12192055; Homo sapiens): The n-terminal domain of ikkgamma is required both for the binding of ikkalfa and ikkbeta and their assembly into a high-molecular-weight complex essential for activation
  Evidence (PMID 19666475; Mus musculus): Proinflammatory NF-kappaB activation requires the IkappaB (inhibitor of NF-kappaB) kinase (IKK) complex that contains two catalytic subunits named IKKalpha and IKKbeta and a regulatory subunit named NF-kappaB essential modulator (NEMO).

Regulated entity: IKK-complex
Identifier: SIGNOR-C14
Members: IKBKB, CHUK, IKBKG